a reduced QmoABC electron-transfer protein complex (cpd48935) in ModelSEED biochemistry

MetaCyc Reduced-QmoABC

Formed in:
- AMP + 2 H+ + Sulfite + an oxidized QmoABC electron-transfer protein complex <=> APS + a reduced QmoABC electron-transfer protein complex (rxn59414)
Consumed in:
- Menaquinones + a reduced QmoABC electron-transfer protein complex <=> Menaquinols + an oxidized QmoABC electron-transfer protein complex (rxn57630)